Naphthalene (cpd00618) in ModelSEED biochemistry

formula C10H8, charge 0, mass 128.0; SMILES c1ccc2ccccc2c1; InChIKey UFWIBTONFRDIAS-UHFFFAOYSA-N

Synonyms: Naphthalen; Naphthalin; naftaleno; naftalina; naphtalene; naphtaline

KEGG C00829; MetaCyc NAPHTHALENE; ChEBI 16482; BiGG npthl

Formed in:
- H2O + 2-Naphthoic acid => H2CO3 + Naphthalene (rxn47107)
Consumed in:
- NADH + O2 + H+ + Naphthalene => NAD + trans-1,2-Dihydronaphthalene-1,2-diol (rxn02124, EC 1.14.12.12)
- NADH + O2 + H+ + Naphthalene => NAD + cis-1,2-Dihydronaphthalene-1,2-diol (rxn02125, EC 1.14.12.12)
- NADPH + O2 + H+ + Naphthalene => H2O + NADP + (1R,2S)-Naphthalene epoxide (rxn04807, EC 1.14.14.1)
- NADPH + O2 + H+ + Naphthalene => H2O + NADP + (1S,2R)-Naphthalene epoxide (rxn04808, EC 1.14.14.1)
- NADH + O2 + H+ + Naphthalene => H2O + NAD + 1-Naphthol (rxn58379)
- NADH + O2 + H+ + Naphthalene => H2O + NAD + 2-Naphthol (rxn59682)